# beta-apiosyl-beta-glucosidase
EC 3.2.1.161
Class: Hydrolases > Glycosylases > Glycosidases, i.e. enzymes that hydrolyse O- and S-glycosyl compounds
Systematic name: 7-[beta-D-apiofuranosyl-(1->6)-beta-D-glucopyranosyloxy]isoflavonoid beta-D-apiofuranosyl-(1->6)-D-glucohydrolase
Also called: isoflavonoid-7-O-beta[D-apiosyl-(1->6)-beta-D-glucoside] disaccharidase; isoflavonoid 7-O-beta-apiosyl-glucoside beta-glucosidase; furcatin hydrolase

Reaction:
7-[beta-D-apiofuranosyl-(1->6)-beta-D-glucopyranosyloxy]isoflavonoid + H2O = a 7-hydroxyisoflavonoid + beta-D-apiofuranosyl-(1->6)-D-glucose

Substrates:
7-[beta-D-apiofuranosyl-(1->6)-beta-D-glucopyranosyloxy]isoflavonoid; H2O

Products:
7-hydroxyisoflavonoid; beta-D-apiofuranosyl-(1->6)-D-glucose

Comment:
The enzyme from the tropical tree Dalbergia nigrescens Kurz belongs in glycosyl hydrolase family 1. The enzyme removes disaccharides from the natural substrates dalpatein 7-O-beta-D-apiofuranosyl-(1->6)-beta-D-glucopyranoside and 7-hydroxy-2',4',5',6-tetramethoxy-7-O-beta-D-apiofuranosyl-(1->6)-beta-D-glucopyranoside (dalnigrein 7-O-beta-D-apiofuranosyl-(1->6)-beta-D-glucopyranoside) although it can also remove a single glucose residue from isoflavonoid 7-O-glucosides [2]. Daidzin and genistin are also substrates.

Orthologs:
beta-apiosyl-beta-glucosidase (K20852)

History:
EC 3.2.1.161 created 2006

References:
Hosel W and Barz W. Beta-Glucosidases from Cicer arietinum L. Purification and Properties of isoflavone-7-O-glucoside-specific beta-glucosidases. Eur J Biochem 57:607-16 (1975) PMID:240725
Chuankhayan P et al. Purification of an isoflavonoid 7-O-beta-apiosyl-glucoside beta-glycosidase and its substrates from Dalbergia nigrescens Kurz. Phytochemistry 66:1880-9 (2005) PMID:16098548
Ahn YO et al. Furcatin hydrolase from Viburnum furcatum Blume is a novel disaccharide-specific acuminosidase in glycosyl hydrolase family 1. J Biol Chem 279:23405-14 (2004) PMID:14976214
